JAK/STAT signaling pathway
Dietary compounds as potent inhibitors of the signal transducers and activators of transcription (STAT) 3 regulatory network. Anne Trécul, et al. Genes Nutr. 2012 Apr;7(2):111-125. PMC3316753, F2

The JAK/STAT signaling pathway. Ligand binding to the membrane receptor leads to receptor dimerization (1) and activation of associated JAK proteins (2). JAK phosphorylates the receptor (3) to recruit and phosphorylate cytoplasmic STAT factors (4). Phosphorylation of STAT factors leading to their dimerization (5). As a dimer, STAT will be translocated into the nucleus (6) to specifically bind to DNA at the GAS (IFN-gamma-activated site). The STATE dimer activates the transcription of its target genes (7). This figure presents STAT3 and its target genes in the nucleus as an example

Candidate Homo sapiens genes, from OCR of the figure and alias matching: JAK1, JAK2, JAK3, TYK2, STAT3, MYC, VEGFA, VEGFB, VEGFC, VEGFD, PGF, GAST, GALNS, PAGR1
